Pathway figure: LncRNAs and IgA nephropathy: underlying molecular pathways and clinical applications
Paper: LncRNAs and IgA nephropathy: underlying molecular pathways and clinical applications. Mina Alimohammadi, et al. Clin Exp Med. 2025 May 6;25(1). PMC12055897, F5
Automatic matches of the figure's words to Homo sapiens gene names (unchecked): EGFR, EGF, PTEN, SPRY4-IT1, MIR2052HG

Caption: The role of lncRNAs in the regulation of EGFR signaling pathway
